alpha-L-Rha-(1->3)-alpha-L-Rha-(1->2)-alpha-L-Rha-(1->3)-alpha-D-GlcNAc-PP-Und (cpd47214) in ModelSEED biochemistry

formula C81H133NO24P2, charge -2, mass 1566.881; SMILES CC(=O)N[C@H]1[C@@H](OP(=O)([O-])OP(=O)([O-])OC/C=C(/C)CC/C=C(/C)CC/C=C(/C)CC/C=C(/C)CC/C=C(/C)CC/C=C(/C)CC/C=C(/C)CC/C=C(/C)CC/C=C(\C)CC/C=C(\C)CCC=C(C)C)O[C@H](CO)[C@@H](O)[C@@H]1O[C@@H]1O[C@@H](C)[C@H](O)[C@@H](O)[C@H]1O[C@@H]1O[C@@H](C)[C@H](O)[C@@H](O[C@@H]2O[C@@H](C)[C@H](O)[C@@H](O)[C@H]2O)[C@H]1O; InChIKey TXOUGIKWMFBDPU-UVIPGFJASA-L

Synonyms: alpha-L-rhamnopyranosyl-(1->3)-alpha-L-rhamnopyranosyl-(1->2)-alpha-L-rhamnopyranosyl-(1->3)-N-acetyl-alpha-D-glucosaminyl-diphospho-ditrans,octacis-undecaprenol

MetaCyc CPD-23867

Formed in:
- dTDP-rhamnose + alpha-L-Rha-(1->2)-alpha-L-Rha-(1->3)-alpha-D-GlcNAc-PP-Und <=> H+ + dTDP + alpha-L-Rha-(1->3)-alpha-L-Rha-(1->2)-alpha-L-Rha-(1->3)-alpha-D-GlcNAc-PP-Und (rxn58207)
Consumed in:
- dTDP-rhamnose + alpha-L-Rha-(1->3)-alpha-L-Rha-(1->2)-alpha-L-Rha-(1->3)-alpha-D-GlcNAc-PP-Und <=> H+ + dTDP + alpha-L-Rha-(1->2)-alpha-L-Rha-(1->3)-alpha-L-Rha-(1->2)-alpha-L-Rha-(1->3)-alpha-D-GlcNAc-PP-Und (rxn59630)